Caption: Anthocyanin synthesis pathway of S. japonica ‘AM’ mutant petals PAL: Phenylalanine ammonia lyase; C4H: Cinnamic acid-4-hydroxylase; 4CL: 4-coumaryl-CoA ligase; CHS: chalcone synthase; CHI: chalcone isomerase; F3H: flavanone3-hydroxylase; F3′H: flavonoid 3′-hydroxylase; F3′5′H: flavonoid 3′,5’-hydroxylase; DFR: dihydroflavonol 4-reductase; FLS: flavonol synthase; ANS: anthocyanidin synthase; UFGT: UDP-glycose flavonoid glycosyltransferase
Paper: Metabolome and Transcriptome Analyses Reveal Flower Color Differentiation Mechanisms in Various Sophora japonica L. Petal Types. Lingshan Guan, et al. Biology (Basel). 2023 Dec;12(12). PMC10740404, F7
Pathway figure: Anthocyanin synthesis pathway of S
